EC 2.3.1.107: deacetylvindoline O-acetyltransferase

Other names: 17-O-deacetylvindoline-17-O-acetyltransferase; 17-O-deacetylvindoline O-acetyltransferase; acetyl-CoA:17-O-deacetylvindoline 17-O-acetyltransferase; acetyl-CoA-17-O-deacetylvindoline 17-O-acetyltransferase; acetylcoenzyme A:deacetylvindoline 4-O-acetyltransferase; acetylcoenzyme A:deacetylvindoline O-acetyltransferase; acetylcoenzyme A-deacetylvindoline 4-O-acetyltransferase; DAT; deacetylvindoline acetyltransferase
Class: Transferases (EC 2.-.-.-) > Acyltransferases (EC 2.3.-.-) > Transferring groups other than amino-acyl groups (EC 2.3.1.-)
Reaction catalysed:
- 4-O-deacetylvindoline + acetyl-CoA = vindoline + CoA
Rhea reactions: 4-O-deacetylvindoline + acetyl-CoA = vindoline + CoA (RHEA:24496)
Comments:
- Catalyzes the final step in the biosynthesis of vindoline from tabersonine in the Madagascar periwinkle, Catharanthus roseus.
Pathways recorded on its proteins:
- Alkaloid biosynthesis; vindoline biosynthesis (1)

Swiss-Prot proteins (1 in 1 organisms):
- Catharanthus roseus (Madagascar periwinkle) (Vinca rosea): DAT (Q9ZTK5)
